Lipid IV(A) biosynthesis in Francisella tularensis subsp. novicida (strain ATCC 15482 / CCUG 33449 / U112)

Class: Glycolipid biosynthesis

Sub-pathway: lipid IV(A) from (3R)-3-hydroxytetradecanoyl-[acyl-carrier-protein] and UDP-N-acetyl-alpha-D-glucosamine
Step 6 of 6: Tetraacyldisaccharide 4'-kinase, gene lpxK (FTN_1605), UniProt A0Q8A0, EC 2.7.1.130
  a lipid A disaccharide + ATP = a lipid IVA + ADP + H(+) [RHEA:67840]
  Function: Transfers the gamma-phosphate of ATP to the 4'-position of a tetraacyldisaccharide 1-phosphate intermediate (termed DS-1-P) to form tetraacyldisaccharide 1,4'-bis-phosphate (lipid IVA).
  Evidence for the pathway: by sequence model
